MNXR136021: fatty-acyl-ACP synthase (n-C16:0ACP), mitochondrial

Reaction: CO2 (MNXM13) + 2 NADP(+) (MNXM5) + O-(S-hexadecanoylpantetheine-4'-phosphoryl)-L-serine residue (MNXM728537) + ACP (MNXM740696) + H2O (WATER) = myristoyl-[acyl-carrier protein] (MNXM728548) + Malonyl-acyl-carrierprotein- (MNXM731940) + 2 NADPH (MNXM738702)
Not balanced or not checked.

The same reaction in each source database:
- ModelSEED rxn09432 (fatty-acyl-ACP synthase (n-C16:0ACP), mitochondrial; FAS160ACPm; fatty-acyl-ACP synthase (n-C16:0ACP)): 2 NADPH + H+ + Myristoyl-ACP + Malonyl-acyl-carrierprotein- = H2O + 2 NADP + CO2 + ACP + Palmitoyl-ACP
